A microbial biodegradation pathway
Pivalic acid is produced in large quantities by the pharmaceutical industry, and is thought to have minimal toxicity. However, the compound has been found to reduce the fertility of male hamsters (Lewin et al., 1997), and maternal consumption of pivalate in rats has been linked to a predisposition of adult offspring to develop insulin-resistance and obesity (Ricciolini et al., 2001).
Numerous bacterial strains able to degrade pivalic acid have been isolated, including members of families Rhodocyclaceae, Comamonadaceae, and Oxalobacteraceae, , and two pathways were proposed (Probian et al., 2003). After activation with a CoA forming ligase, a pivalyl-CoA mutase is considered to isomerize the quarternary compound. In contrast to the originally proposed pathway, recent studies showed that 3-methylbutyryl-CoA is the product (Katja Zerbe and Jens Harder, personal communication, 2004). In an alternative pathway, strain PIV-34-1, a member of Oxalobacteraceae which is closely related to genus Herbaspirillum, is proposed to degrade pivalate via an anaerobic oxidation of the methyl group, with dimethylmalonate as the initial product (Probian et al., 2003).

Reactions in order from the starting compound:
1. Pivalate (CC(C)(C)C([O-])=O) + H+ + HSCoA + ATP => Pivalyl-CoA (CC(C)(C)C(=O)SCCNC(=O)CCNC(=O)C(O)C(C)(C)COP(O)(=O)OP(O)(=O)OCC1OC(C(O)C1OP(O)(O)=O)n1cnc2c(N)ncnc12) + PPi + AMP; catalysed by pivalate-CoA ligase (EC 6.2.1.-); reference: Probian C, Wulfing A, Harder J. Appl Environ Microbiol (2003) 69(3): 1866-70.
2. Pivalate (CC(C)(C)C([O-])=O) + 2H2O => Dimethylmalonate (CC(C)(C([O-])=O)C([O-])=O) + 7H+ + 6e-; catalysed by no enzyme named; rule bt0332: aliphatic Methyl [H0] to primary Alcohol; rule bt0001: primary Alcohol to Aldehyde; rule bt0003: Aldehyde to Carboxylate; reference: Probian C, Wulfing A, Harder J. Appl Environ Microbiol (2003) 69(3): 1866-70.
3. Pivalyl-CoA (CC(C)(C)C(=O)SCCNC(=O)CCNC(=O)C(O)C(C)(C)COP(O)(=O)OP(O)(=O)OCC1OC(C(O)C1OP(O)(O)=O)n1cnc2c(N)ncnc12) => 3-Methylbutyryl-CoA (CC(C)CC(=O)SCCNC(=O)CCNC(=O)C(O)C(C)(C)COP(O)(=O)OP(O)(=O)OCC1OC(C(O)C1OP(O)(O)=O)n1cnc2c(N)ncnc12); catalysed by pivalyl-CoA mutase (EC 5.4.99.-); rule bt0268: 1-MethylcarboxylCoA to 1-MethylenecarboxylCoA; reference: Zerbe, K., & Harder, J. (2004). personal communication.
4. Dimethylmalonate (CC(C)(C([O-])=O)C([O-])=O) + H+ => Isobutyrate (CC(C)C([O-])=O) + CO2; catalysed by dimethylmalonate decarboxylase (EC 4.1.1.-); rule bt0051: 2- or 3- substituted Carboxylate to RH + CO2; reference: Probian C, Wulfing A, Harder J. Appl Environ Microbiol (2003) 69(3): 1866-70.

Text map:
                Pivalate                    Pivalate
            Strain PIV-34-1            Thauera sp. PIV-1
                   |             Zoogloea resiniphila PIV-3A2w,
                   |            PIV-3A2y, PIV-3C2w, and PIV-3C2y
                   |                           |
                   |                           |
                 A v                           | pivalate-CoA ligase
                   |                           |
                   |                           |
                   v                           v
           Dimethylmalonate               Pivalyl-CoA
                   |                           |
  dimethylmalonate |                           |
     decarboxylase |                           | pivalyl-CoA mutase
                   |                           |
                   |                           |
                   v                           v
              Isobutyrate             3-Methylbutyryl-CoA
                                               |
                                               |
                                               |
                                               V
                                         Intermediary
                                          Metabolism
                                            (KEGG)

Pathway: Pivalic Acid (anaerobic) (EAWAG-BBD).